SynGO synapse annotation of Snx9
Organism: Rattus norvegicus
Type: Gene Ontology causal activity model
Rationale: Fig2: Immunocytochemistry study shows colocalisation of snx9 immunoreaction product with presynaptic vesicle markers synaptobrevin2, synaptophysin, and synaptotagmin.. Experimental description: E-18 primary rat hippocampal neurons were prepared from Sprague-Dawley rat as described in PMID: 11477424
Gene products: Snx9

Annotated activities:
1. activity of Snx9 [cell-based assay, confocal microscopy, immunodetection assay: PMID 17681954]
   occurs in: presynapse (part of hippocampal formation) [PMID 17681954]